XB-ART-4046: Pilot morpholino screen in Xenopus tropicalis identifies a novel gene involved in head development.
GO-CAM causal activity model. Organism: Xenopus tropicalis.
Gene products: ctnnbl1, hmgb3, id3, magoh, pnhd

Activities:
1. activity of magoh [morpholino experiment: PMID 14745953]
   is causally upstream of or within neuron development [morpholino experiment: PMID 14745953]; hatching behavior [morpholino experiment: PMID 14745953]; cranial ganglion development [morpholino experiment: PMID 14745953]; heart development [morpholino experiment: PMID 14745953]; head morphogenesis [morpholino experiment: PMID 14745953]
2. activity of pnhd [morpholino experiment: PMID 14745953]
   is causally upstream of or within head development [morpholino experiment, over expression analysis: PMID 14745953]; gastrulation [morpholino experiment: PMID 14745953]; neural tube closure [morpholino experiment: PMID 14745953]
3. activity of id3 [morpholino experiment: PMID 14745953]
   is causally upstream of or within head development [morpholino experiment: PMID 14745953]; axis elongation [morpholino experiment: PMID 14745953]
4. activity of hmgb3 [expression pattern: PMID 14745953]
   is causally upstream of or within nervous system development [expression pattern: PMID 14745953]
5. activity of ctnnbl1 [morpholino experiment: PMID 14745953]
   is causally upstream of or within, negative effect (-) programmed cell death [morpholino experiment: PMID 14745953]